Reaction: ATP + beta-D-Glucose <-> ADP + beta-D-Glucose 6-phosphate (SABIO-RK)

Rattus norvegicus: glucokinase (EC 2.7.1.2).
  - ATP + beta-D-Glucose => ADP + beta-D-Glucose 6-phosphate; rate law Hill Cooperativity; pH 7.6, 25 °C; Vmax 3.667e-05 ± 1.167e-05 katal g^-1, concentration(beta-D-Glucose) 0 to 0.08 M, concentration(ATP) 0.005 M, S_half(beta-D-Glucose) 0.0135 ± 0.0008 M, Hill coefficient(beta-D-Glucose) 1.5 ± 0.03, Km(beta-D-Glucose) 0.0107 ± 0.0007 M
  - beta-D-Glucose + ATP => beta-D-Glucose 6-phosphate + ADP; rate law Hill Cooperativity; pH 7.6, 25 °C; Vmax 0.001183 ± 0.00035 katal g^-1, S_half(beta-D-Glucose) 0.0116 ± 0.0003 M, concentration(ATP) 0.005 M, Km(beta-D-Glucose) 0.01 ± 0.0003 M, Hill coefficient(beta-D-Glucose) 1.4 ± 0.08, concentration(beta-D-Glucose) 0 to 0.08 M